MNXR182047: quinone reductase

Reaction: NADH + demethylmenaquinone-12 + H(+) = 2-demethylmenaquinol-12 + NAD(+)
Mass and charge balanced.
Compounds:
- NADH (MNXM10; chebi:57945), C21H27N7O14P2, charge -2, SMILES NC(=O)C1=CN([C@@H]2O[C@H](COP(=O)([O-])OP(=O)([O-])OC[C@H]3O[C@@H](N4C=NC5=C4N=CN=C5N)[C@H](O)[C@@H]3O)[C@@H](O)[C@H]2O)C=CC1
- demethylmenaquinone-12 (MNXM17201; chebi:183114), C70H102O2, charge 0, SMILES CC(C)=CCC/C(C)=C/CC/C(C)=C/CC/C(C)=C/CC/C(C)=C/CC/C(C)=C/CC/C(C)=C/CC/C(C)=C/CC/C(C)=C/CC/C(C)=C/CC/C(C)=C/CC/C(C)=C/CC1=CC(=O)C2=C(C=CC=C2)C1=O
- H(+) (MNXM1; mnx:PROTON), H, charge 1, SMILES [H+]
- 2-demethylmenaquinol-12 (MNXM8525; chebi:84551), C70H104O2, charge 0, SMILES CC(C)=CCC/C(C)=C/CC/C(C)=C/CC/C(C)=C/CC/C(C)=C/CC/C(C)=C/CC/C(C)=C/CC/C(C)=C/CC/C(C)=C/CC/C(C)=C/CC/C(C)=C/CC/C(C)=C/CC1=CC(O)=C2C=CC=CC2=C1O
- NAD(+) (MNXM8; chebi:57540), C21H26N7O14P2, charge -1, SMILES NC(=O)C1=CC=C[N+]([C@@H]2O[C@H](COP(=O)([O-])OP(=O)([O-])OC[C@H]3O[C@@H](N4C=NC5=C4N=CN=C5N)[C@H](O)[C@@H]3O)[C@@H](O)[C@H]2O)=C1
EC numbers: 1.6.5.2 (NAD(P)H dehydrogenase (quinone))

The same reaction in each source database:
- ModelSEED rxn36807 (quinone reductase; DT-diaphorase; NAD(P)H dehydrogenase; NAD(P)H dehydrogenase (quinone); NAD(P)H menadione reductase; NAD(P)H-quinone dehydrogenase; NAD(P)H-quinone oxidoreductase; NAD(P)H2 dehydrogenase (quinone); NAD(P)H: (quinone-acceptor)oxidoreductase; NAD(P)H: menadione oxidoreductase; NAD(P)H:(quinone-acceptor) oxidoreductase; NAD(P)H:quinone oxidoreductase; NADH-menadione reductase; NQO1; NQOR-RXN.c.metaexp.CPD-12121_CPD-9970_NAD_NADH; QR1; dehydrogenase, reduced nicotinamide adenine dinucleotide (phosphate, quinone); diaphorase; flavoprotein NAD(P)H-quinone reductase; menadione oxidoreductase; menadione reductase; naphthoquinone reductase; p-benzoquinone reductase; phylloquinone reductase; reduced NAD(P)H dehydrogenase; reduced nicotinamide-adenine dinucleotide (phosphate) dehydrogenase; viologen accepting pyridine nucleotide oxidoreductase; vitamin K reductase; vitamin-K reductase): NADH + H+ + DMK-12 = NAD + demethylmenaquinol-12
- ModelSEED rxn36883 (quinone reductase; DT-diaphorase; NAD(P)H dehydrogenase; NAD(P)H dehydrogenase (quinone); NAD(P)H menadione reductase; NAD(P)H-quinone dehydrogenase; NAD(P)H-quinone oxidoreductase; NAD(P)H2 dehydrogenase (quinone); NAD(P)H: (quinone-acceptor)oxidoreductase; NAD(P)H: menadione oxidoreductase; NAD(P)H:(quinone-acceptor) oxidoreductase; NAD(P)H:quinone oxidoreductase; NADH-menadione reductase; NQO1; NQOR-RXN.d.metaexp.CPD-12121_CPD-9970_NAD_NADH; QR1; dehydrogenase, reduced nicotinamide adenine dinucleotide (phosphate, quinone); diaphorase; flavoprotein NAD(P)H-quinone reductase; menadione oxidoreductase; menadione reductase; naphthoquinone reductase; p-benzoquinone reductase; phylloquinone reductase; reduced NAD(P)H dehydrogenase; reduced nicotinamide-adenine dinucleotide (phosphate) dehydrogenase; viologen accepting pyridine nucleotide oxidoreductase; vitamin K reductase; vitamin-K reductase): NADH + H+ + DMK-12 = NAD + demethylmenaquinol-12
